26-oxohexacosanoate (cpd40692) in ModelSEED biochemistry

formula C26H49O3, charge -1; SMILES O=CCCCCCCCCCCCCCCCCCCCCCCCCC(=O)[O-]; InChIKey UWQBXHRRMZPENW-UHFFFAOYSA-M

Synonyms: 26-ketocerotate; 26-ketohexacosanoate; 26-oxo-C26:0(1-); 26-oxocerotate; omega-ketocerotate; omega-ketohexacosanoate; omega-oxocerotate; omega-oxohexacosanoate

ChEBI 76311

Formed in:
- O2 + 26-hydroxyhexacosanoate + reduced [NADPH--hemoprotein reductase] <=> 2 H2O + H+ + 26-oxohexacosanoate + oxidized [NADPH--hemoprotein reductase] (rxn50934)
- NAD + 26-hydroxyhexacosanoate <=> NADH + H+ + 26-oxohexacosanoate (rxn51110)
Consumed in:
- O2 + 26-oxohexacosanoate + reduced [NADPH--hemoprotein reductase] <=> H2O + 2 H+ + hexacosanedioate + oxidized [NADPH--hemoprotein reductase] (rxn50931)
- H2O + NAD + 26-oxohexacosanoate => NADH + 2 H+ + hexacosanedioate (rxn51111)